KCNH2
Organism: Homo sapiens
Identifier: Q12809
Protein name: Voltage-gated inwardly rectifying potassium channel KCNH2

Regulation collected from pathway and interaction resources:
1. PRKACA (cAMP-dependent protein kinase catalytic subunit alpha) activates KCNH2 [Adhesome, HPRD, HPRD-phos, PhosphoPoint, PhosphoSite, SIGNOR, iPTMnet, phosphoELM; PMID 10837251, 11953308, 19651622, 10488078, 18791070]
2. NEDD4L (E3 ubiquitin-protein ligase NEDD4-like) inhibits KCNH2 [BioGRID, SIGNOR; PMID 22879586, 24688054, 21463633]
3. ITGB1 (Integrin beta-1) activates KCNH2 [Adhesome, SIGNOR, Wang; PMID 15494025, 35442831]
4. FKBP8 (Peptidyl-prolyl cis-trans isomerase FKBP8) activates KCNH2 [InnateDB, Wang; PMID 17569659]
5. MINK1 (Misshapen-like kinase 1) activates KCNH2 [SIGNOR; PMID 9230439]
6. NEDD4 (E3 ubiquitin-protein ligase NEDD4) inhibits KCNH2 [SIGNOR; PMID 26363003]
7. PRKCA (Protein kinase C alpha type) acts on KCNH2 [PhosphoSite, RLIMS-P, Sparser, iPTMnet; PMID 22653970]
8. PRKD1 (Serine/threonine-protein kinase D1) inhibits KCNH2 [PhosphoSite, SIGNOR; PMID 29949809]
9. PTPN6 (Tyrosine-protein phosphatase non-receptor type 6) inhibits KCNH2 [SIGNOR; PMID 12361947]
10. Signalling regulators without a cited paper, each acts on KCNH2: AKT1 [PhosphoSite]; PRKX, PRKY [HPRD, PhosphoSite, phosphoELM]
11. Signalling regulators without a cited paper, each inhibits KCNH2: GOLGA2, NKX3-1 [Wang]
12. AR (Androgen receptor) regulates transcription of KCNH2 [DoRothEA-reviews, DoRothEA confidence A; PMID 17721441]
13. NKX3-1 (Homeobox protein Nkx-3.1) represses transcription of KCNH2 [ExTRI, NTNU.Curated; PMID 17311278]
14. SP1 (Transcription factor Sp1) induces transcription of KCNH2 [ExTRI, NTNU.Curated, TRRUST, DoRothEA confidence D; PMID 17311278]
15. hsa-miR-133b targets the mRNA of KCNH2 [miRTarBase; PMID 17344217, 25355491]
16. hsa-miR-133a-3p targets the mRNA of KCNH2 [miRTarBase; PMID 17344217]
17. Small molecules without a cited paper, each acts on KCNH2: 42890 [CancerDrugsDB]
18. Phosphorylation at Ser283 by PRKACA [HPRD, KEA, PhosphoSite, SIGNOR, phosphoELM; PMID 11953308, 10488078]; PRKX [HPRD, PhosphoSite, phosphoELM]; PRKY [HPRD, PhosphoSite, phosphoELM]
19. Phosphorylation at Ser284 by PRKD1 [PhosphoSite, SIGNOR; PMID 29949809]
20. Phosphorylation at Ser797 by PRKACA [HPRD, KEA; PMID 10837251, 11953308, 19651622]
21. Phosphorylation at Ser890 by PRKACA [PhosphoSite, SIGNOR; PMID 10488078]; PRKCA [PhosphoSite, RLIMS-P, Sparser; PMID 22653970]
22. Phosphorylation at Thr895 by PRKACA [PhosphoSite, SIGNOR; PMID 10488078]
23. Phosphorylation at Ser1137 by PRKACA [HPRD, KEA, PhosphoSite, SIGNOR, phosphoELM; PMID 10837251, 11953308, 19651622, 10488078]; PRKX [HPRD, PhosphoSite, phosphoELM]; PRKY [HPRD, PhosphoSite, phosphoELM]
24. Binding partners, no direction known: CANX [BioGRID, InnateDB; PMID 22242185, 17569659]; CAV1 [Adhesome, Wang; PMID 15800067]; CDC73 [HPRD, SPIKE; PMID 16169070]; KCNH2 [DIP, HINT, IntAct, Lit-BM-17; PMID 19651618, 24931372, 29507111, 8995352]; NDUFS6 [HPRD, SPIKE; PMID 16169070]; PTK2 [Adhesome, Wang; PMID 15800067]; RHOH [HPRD, SPIKE; PMID 16169070]; YWHAE [HPRD, Lit-BM-17; PMID 11953308]

Intercellular roles and location: intracellular, ion channel, peripheral, plasma membrane, transmembrane, transporter